Ortholog: bloom syndrome protein
KEGG ortholog K10901
Symbol: BLM, RECQL3, SGS1
EC: 5.6.2.4

[Pathways]
Homologous recombination (map03440)
Fanconi anemia pathway (map03460)

[Diseases]
Immunodeficiency associated with DNA repair defects (H00094)
Defects in RecQ helicases (H00296)
Bloom syndrome (H01346)
Microcephaly, growth restriction, and increased sister chromatid exchange (H02492)

[Functional classification]
KEGG Orthology (KO) > Brite Hierarchies > Protein families: genetic information processing > DNA replication proteins
KEGG Orthology (KO) > Brite Hierarchies > Protein families: genetic information processing > DNA repair and recombination proteins
Enzymes > 5. Isomerases > 5.6  Isomerases altering macromolecular conformation > 5.6.2  Enzymes altering nucleic acid conformation > 5.6.2.4  DNA 3'-5' helicase
DNA replication proteins > Eukaryotic type > DNA Replication Termination Factors > Other termination factors
DNA repair and recombination proteins > Eukaryotic type > DSBR (double strand breaks repair) > HR (homologous recombination) > RecQ family DNA helicases
DNA repair and recombination proteins > Eukaryotic type > DSBR (double strand breaks repair) > HR (homologous recombination) > Bloom's syndrome complex (BTR)
DNA repair and recombination proteins > Eukaryotic type > DSBR (double strand breaks repair) > FA (Fanconi anemia) pathway > Bloom's syndrome complex (BTR)

[Genes in model organisms]
Homo sapiens (human): BLM
Mus musculus (house mouse): Blm
Drosophila melanogaster (fruit fly): Blm
Caenorhabditis elegans (nematode): him-6
Saccharomyces cerevisiae (budding yeast): SGS1
Arabidopsis thaliana (thale cress): RECQ4A, RECQ4B, RecQl3
Rattus norvegicus (rat): Blm
Danio rerio (zebrafish): blm
Schizosaccharomyces pombe (fission yeast): rqh1
Oryza sativa japonica (Japanese rice): 4330923, 4335888

[References]
Nimonkar AV et al. BLM-DNA2-RPA-MRN and EXO1-BLM-RPA-MRN constitute two DNA end resection machineries for human DNA break repair. Genes Dev 25:350-62 (2011) doi:10.1101/gad.2003811
Langland G et al. The BLM helicase is necessary for normal DNA double-strand break repair. Cancer Res 62:2766-70 (2002)
